Reaction: ATP + Glycerol <-> ADP + sn-Glycerol 3-phosphate (SABIO-RK)

Arabidopsis thaliana: glycerol kinase (EC 2.7.1.30), GLPK (Q9M8L4). Source: Glycerol-insensitive Arabidopsis mutants: gli1 seedlings lack glycerol kinase, accumulate glycerol and are more resistant to abiotic stress (PMID 14756771).
  ATP + Glycerol => ADP + sn-Glycerol 3-phosphate; tissue seedling; recombinant; pH 7, 25 °C; Km(Glycerol) 5.8e-05 M, concentration(ATP) 0 to 0.0016 M, concentration(Glycerol) 0 to 0.0016 M, Km(ATP) 0.000286 M
Candida vini: glycerol kinase (EC 2.7.1.30).
  ATP + Glycerol => ADP + sn-Glycerol 3-phosphate; rate law Competitive inhibition; pH 5.75, 22 °C; concentration(unknown compound) 0.05 mg/ml, concentration(Glycerol) 0.0033 M, Ki(CrATP) 2.78e-05 ± 7.7e-06 M, concentration(CrATP) 2e-05 M, concentration(ATP) 1e-05 to 0.0001 M
  ATP + Glycerol => ADP + sn-Glycerol 3-phosphate; rate law Competitive inhibition; pH 5.75, 22 °C; concentration(CrATP) 2e-05 M, concentration(Glycerol) 0.0033 M, concentration(ATP) 1e-05 to 0.0001 M, Ki(CrATP) 2.85e-06 ± 8.7e-07 M, concentration(unknown compound) 0.05 mg/ml
  Glycerol + ATP => sn-Glycerol 3-phosphate + ADP; rate law Competitive inhibition; pH 5.75, 22 °C; concentration(unknown compound) 0.05 mg/ml, concentration(CrATP) 2e-05 M, Ki(CrATP) 6.19e-07 ± 5.6e-08 M, concentration(Glycerol) 0.0033 M, concentration(ATP) 1e-05 to 0.0001 M
  ATP + Glycerol => sn-Glycerol 3-phosphate + ADP; rate law Competitive inhibition; pH 5.75, 22 °C; concentration(ATP) 1e-05 to 0.0001 M, concentration(unknown compound) 0.05 mg/ml, Ki(CrATP) 3.35e-05 ± 1.2e-05 M, concentration(Glycerol) 0.0033 M, concentration(CrATP) 2e-05 M
  Glycerol + ATP => sn-Glycerol 3-phosphate + ADP; rate law Competitive inhibition; pH 5.75, 22 °C; concentration(unknown compound) 0.05 mg/ml, Ki(NH3CrATP) 4.36e-05 ± 4.8e-06 M, concentration(Glycerol) 0.0033 M, concentration(ATP) 1e-05 to 0.0001 M, concentration(NH3CrATP) 2e-05 M
  Glycerol + ATP => ADP + sn-Glycerol 3-phosphate; rate law Competitive inhibition; pH 5.75, 22 °C; Ki(NH3CrATP) 1.68e-05 ± 4.2e-06 M, concentration(NH3CrATP) 2e-05 M, concentration(Glycerol) 0.0033 M, concentration(unknown compound) 0.05 mg/ml, concentration(ATP) 1e-05 to 0.0001 M
  Glycerol + ATP => ADP + sn-Glycerol 3-phosphate; rate law Competitive inhibition; pH 5.75, 22 °C; concentration(ATP) 1e-05 to 0.0001 M, concentration(NH3CrATP) 2e-05 M, Ki(NH3CrATP) 2.06e-05 ± 3.6e-06 M, concentration(unknown compound) 0.05 mg/ml, concentration(Glycerol) 0.0033 M
  Glycerol + ATP => sn-Glycerol 3-phosphate + ADP; rate law Competitive inhibition; pH 5.75, 22 °C; concentration(NH3CrATP) 2e-05 M, concentration(ATP) 1e-05 to 0.0001 M, Ki(NH3CrATP) 9.7e-06 ± 1e-06 M, concentration(unknown compound) 0.05 mg/ml, concentration(Glycerol) 0.0033 M
  Glycerol + ATP => ADP + sn-Glycerol 3-phosphate; rate law Competitive inhibition; pH 5.75, 22 °C; concentration(ATP) 1e-05 to 0.0001 M, Ki(NH3CrATP) 1.2e-05 ± 2.5e-06 M, concentration(NH3CrATP) 2e-05 M, concentration(unknown compound) 0.05 mg/ml, concentration(Glycerol) 0.0033 M
  ATP + Glycerol => ADP + sn-Glycerol 3-phosphate; rate law Competitive inhibition; pH 5.75, 22 °C; concentration(Glycerol) 0.0033 M, Ki(NH3CrATP) 1.37e-05 ± 1.3e-06 M, concentration(unknown compound) 0.05 mg/ml, concentration(ATP) 1e-05 to 0.0001 M, concentration(NH3CrATP) 2e-05 M
  Glycerol + ATP => sn-Glycerol 3-phosphate + ADP; rate law Competitive inhibition; pH 5.75, 22 °C; Ki(NH3CrATP) 2.02e-05 ± 3.5e-06 M, concentration(unknown compound) 0.05 mg/ml, concentration(NH3CrATP) 2e-05 M, concentration(Glycerol) 0.0033 M, concentration(ATP) 1e-05 to 0.0001 M
  ATP + Glycerol => ADP + sn-Glycerol 3-phosphate; rate law Competitive inhibition; pH 5.75, 22 °C; concentration(ATP) 1e-05 to 0.0001 M, concentration(NH3CrATP) 2e-05 M, concentration(unknown compound) 0.05 mg/ml, Ki(NH3CrATP) 1.75e-05 ± 3.9e-06 M, concentration(Glycerol) 0.0033 M
  Glycerol + ATP => sn-Glycerol 3-phosphate + ADP; rate law Competitive inhibition; pH 5.75, 22 °C; Ki(NH3CrATP) 9.45e-06 ± 6.5e-07 M, concentration(ATP) 1e-05 to 0.0001 M, concentration(NH3CrATP) 2e-05 M, concentration(Glycerol) 0.0033 M, concentration(unknown compound) 0.05 mg/ml
  Glycerol + ATP => ADP + sn-Glycerol 3-phosphate; rate law Competitive inhibition; pH 5.75, 22 °C; concentration(ATP) 1e-05 to 0.0001 M, concentration(Glycerol) 0.0033 M, concentration(NH3CrATP) 2e-05 M, concentration(unknown compound) 0.05 mg/ml, Ki(NH3CrATP) 3.08e-05 ± 5.6e-06 M
  ATP + Glycerol => sn-Glycerol 3-phosphate + ADP; rate law Competitive inhibition; pH 5.75, 22 °C; Ki(NH3CrATP) 4.23e-05 ± 5.4e-06 M, concentration(ATP) 1e-05 to 0.0001 M, concentration(unknown compound) 0.05 mg/ml, concentration(Glycerol) 0.0033 M, concentration(NH3CrATP) 2e-05 M
  Glycerol + ATP => sn-Glycerol 3-phosphate + ADP; rate law Competitive inhibition; pH 5.75, 22 °C; Ki(NH3CrATP) 3.48e-05 ± 4.1e-06 M, concentration(unknown compound) 0.05 mg/ml, concentration(ATP) 1e-05 to 0.0001 M, concentration(Glycerol) 0.0033 M, concentration(NH3CrATP) 2e-05 M
  ATP + Glycerol => sn-Glycerol 3-phosphate + ADP; rate law Michaelis-Menten; pH 8, 22 °C; concentration(ATP) 0 to 0.00044 M, Km(ATP) 4.4e-05 M
  ATP + Glycerol => sn-Glycerol 3-phosphate + ADP; rate law Michaelis-Menten; pH 8, 22 °C; concentration(ATP) 0 to 0.0176 M, Km(ATP) 0.00176 M
Cucumis sativus: glycerol kinase (EC 2.7.1.30), A0A0A0KA32. Source: Glycerol metabolism in higher plants: glycerol kinase (PMID 3032191).
  ATP + Glycerol => ADP + sn-Glycerol 3-phosphate; tissue radicle; cofactor Mg2+; rate law Sequential; 37 °C; concentration(unknown compound) 1.2 mg/ml, Vmax 1.3e-12 ± 3e-13 mol/s, Km(Glycerol) 5.5e-05 ± 1.2e-05 M, concentration(Mg2+) 0.004 M, concentration(ATP) 0.002 M
  ATP + Glycerol => sn-Glycerol 3-phosphate + ADP; tissue radicle; cofactor Mg2+; rate law Sequential; 37 °C; Vmax 8e-13 ± 2.667e-13 mol/s, concentration(Mg2+) 0.004 M, concentration(Glycerol) 0.0001 M, concentration(unknown compound) 1.2 mg/ml, Km(ATP) 0.00032 ± 9e-05 M
Enterococcus faecalis: glycerol kinase (EC 2.7.1.30), glpK (O34154). Source: Stimulation of dihydroxyacetone and glycerol kinase activity in Streptococcus faecalis by phosphoenolpyruvate-dependent phosphorylation catalyzed by enzyme I and HPr of the phosphotransferase system (PMID 3011747).
  Glycerol + ATP => ADP + sn-Glycerol 3-phosphate; pH 8.8, 25 °C; concentration(ATP) 0.0015 M, Km(Glycerol) 0.0009 M, concentration(Glycerol) 0.0015 M
Plasmodium falciparum: glycerol kinase (EC 2.7.1.30).
  Glycerol + ATP => sn-Glycerol 3-phosphate + ADP; recombinant; Km(Glycerol) 1.8e-05 ± 2e-06 M, concentration(Glycerol) 0 to 0.005 M, concentration(ATP) 0.0025 M, Vmax 0.0002583 ± 6.667e-06 katal g^-1
  ATP + Glycerol => sn-Glycerol 3-phosphate + ADP; recombinant; concentration(ATP) 0 to 0.0025 M, Km(ATP) 2.1e-05 ± 1e-06 M, Vmax 0.000305 ± 5.833e-06 katal g^-1, concentration(Glycerol) 0.005 M
Trypanosoma brucei: glycerol kinase (EC 2.7.1.30).
  ATP + Glycerol => sn-Glycerol 3-phosphate + ADP; rate law Michaelis-Menten; recombinant; pH 8.6; Vmax 0.003443 ± 0.0003633 katal g^-1, Km(Glycerol) 0.000169 ± 2.2e-05 M, concentration(Glycerol) 0 to 0.005 M, concentration(ATP) 0.002 M
  Glycerol + ATP => sn-Glycerol 3-phosphate + ADP; rate law Michaelis-Menten; recombinant; pH 8.6; Vmax 0.003395 ± 0.0003133 katal g^-1, Km(ATP) 0.000246 ± 1.9e-05 M, concentration(ATP) 0 to 0.002 M, concentration(Glycerol) 0.005 M
  sn-Glycerol 3-phosphate + ADP => ATP + Glycerol; rate law Michaelis-Menten; recombinant; pH 7; concentration(sn-Glycerol 3-phosphate) 0 to 0.04 M, Vmax 0.0003437 ± 1.583e-05 katal g^-1, Km(sn-Glycerol 3-phosphate) 0.01256 ± 0.00069 M, concentration(ADP) 0.01 M
  sn-Glycerol 3-phosphate + ADP => ATP + Glycerol; rate law Michaelis-Menten; recombinant; pH 7; Vmax 0.000375 ± 2.5e-05 katal g^-1, Km(ADP) 0.00329 ± 0.00019 M, concentration(ADP) 0 to 0.01 M, concentration(sn-Glycerol 3-phosphate) 0.04 M